# tripartite motif-containing protein 69
KEGG ortholog K12034
Symbol: TRIM69
EC: 2.3.2.27

Functional classification:
  KEGG Orthology (KO) > Brite Hierarchies > Protein families: genetic information processing > Ubiquitin system
  Enzymes > 2. Transferases > 2.3  Acyltransferases > 2.3.2  Aminoacyltransferases > 2.3.2.27  RING-type E3 ubiquitin transferase
  Ubiquitin system > Ubiquitin ligases (E3) > Single Ring-finger type E3 > TRIM/RBCC proteins

Genes in model organisms:
  Homo sapiens (human): TRIM69
  Mus musculus (house mouse): Trim69
  Rattus norvegicus (rat): Trim69
  Danio rerio (zebrafish): trim105

References:
  Shyu HW et al. Forced expression of RNF36 induces cell apoptosis. Exp Cell Res 287:301-13 (2003) PMID:12837286
